Glycerol degradation via glycerol kinase pathway in Brucella melitensis biotype 1 (strain ATCC 23456 / CCUG 17765 / NCTC 10094 / 16M)

Class: Polyol metabolism

Sub-pathway: sn-glycerol 3-phosphate from glycerol
Step 1 of 1: Glycerol kinase, gene glpK (BMEII0823/BMEII0824), UniProt Q8YBR2, EC 2.7.1.30
  glycerol + ATP = sn-glycerol 3-phosphate + ADP + H(+) [RHEA:21644]
  Regulation: Inhibited by fructose 1,6-bisphosphate (FBP).
  Evidence for the pathway: by sequence model
